Rab6a (MGI:MGI:894313)
GO-CAM causal activity model. Organism: Mus musculus.

Annotated activities:
- Rab6a acts causally upstream of or within peptidyl-cysteine methylation [PMID 11121396]
- Rab6a has protein binding; input Erc1 [PMID 11929610]
- Rab6a has protein binding; input Dennd5a [PMID 7631419]
Other statements:
- Rab6a (located in Golgi apparatus) [PMID 11042173]
- Rab6a (located in Golgi apparatus) [PMID 11121396]
- Rab6a (located in Golgi apparatus) [PMID 15229288]